Reaction catalysed:
- Hydrolysis of anserine (beta-alanyl-|-N(pi)-methyl-L-histidine), carnosine, homocarnosine, glycyl-|-leucine and other dipeptides with broad specificity
Rhea reactions: carnosine + H2O = beta-alanine + L-histidine (RHEA:59360); L-homocarnosine + H2O = 4-aminobutanoate + L-histidine (RHEA:59572); anserine + H2O = N(pros)-methyl-L-histidine + beta-alanine (RHEA:59576)

This is EC 3.4.13.5, Xaa-methyl-His dipeptidase.
Other names: aminoacyl-methylhistidine dipeptidase; anserinase; X-methyl-His dipeptidase
Class: Hydrolases (EC 3.-.-.-) > Acting on peptide bonds (peptidases) (EC 3.4.-.-) > Dipeptidases (EC 3.4.13.-)
Comments:
- Identical with acetylhistidine deacetylase.
- Formerly EC 3.4.3.4 and EC 3.5.1.34.
